Pathway: riboflavin biosynthesis
Organism: Pyrobaculum aerophilum (strain ATCC 51768 / DSM 7523 / JCM 9630 / CIP 104966 / NBRC 100827 / IM2)

Class: Cofactor biosynthesis

Sub-pathway: riboflavin from 2-hydroxy-3-oxobutyl phosphate and 5-amino-6-(D-ribitylamino)uracil
Step 1 of 2: 6,7-dimethyl-8-ribityllumazine synthase, gene ribH (PAE3296), UniProt Q8ZTE3, EC 2.5.1.78
  (2S)-2-hydroxy-3-oxobutyl phosphate + 5-amino-6-(D-ribitylamino)uracil = 6,7-dimethyl-8-(1-D-ribityl)lumazine + phosphate + 2 H2O + H(+) [RHEA:26152]
  Evidence for the pathway: by sequence model
